NMDA Receptor C-Terminal Domain Signalling in Development, Maturity, and Disease
NMDA Receptor C-Terminal Domain Signalling in Development, Maturity, and Disease. Kirsty Haddow, et al. Int J Mol Sci. 2022 Oct;23(19):11392. PMC9570437, F2

Schematic showing some of the proposed mechanisms underpinning CTD specific and location specific downstream consequences of acute excitotoxicity. At synaptic sites activation of GluN2A containing NMDARs (green) promotes expression of CREB and pro-survival genes and inhibits the PTEN pathway shut-off of pro-survival genes. Synaptic GluN2B containing NMDARs (yellow) may mediate pro-survival or pro-death signalling depending on the level of glutamate. When faced with excitotoxic glutamate levels preferential GluN2B/PSD95/nNOS coupling promotes NO mediated shut off of CREB, oxidative stress and subsequent cell death. Direct coupling of CTD2B to mitochondrial proteins may also facilitate Ca2+ overload and mitochondrial dysfunction (potential but unconfirmed pathway; ?). At extrasynaptic sites physical and functional coupling of both CTD2A and CTD2B with TRPM2 and 4 may result in enhanced extrasynaptic NMDAR activity to promote cell death. Therefore, it is possible that a hierarchy exists in which a combination of both composition and location determines the downstream consequences of NMDARs.

Possible Homo sapiens genes, matched automatically to the figure's text: NOS1, DLG4, CREB1, CREB3, CREB5, CREB3L1, CREB3L2, CREB3L3, CREB3L4, CREM, ATF1, ATF2, GRIN2A, GRIN2B, TRPM4, TRPM2, CLU
